Source: MetaCyc pathway diagram

Processes:
1. biphenyl + NADH + O2 + H+ => NAD+ + cis-3-phenylcyclohexa-3,5-diene-1,2-diol
   catalysed by: chlorobenzene dioxygenase (chlorobenzene dioxygenase terminal oxidase small subunit, chlorobenzene dioxygenase terminal oxidase ferredoxin reductase subunit, chlorobenzene dioxygenase terminal oxidase large subunit, chlorobenzene dioxygenase terminal oxidass ferredoxin subunit); ethylbenzene dioxygenase (ethylbenzene dioxygenase beta subunit, ethylbenzene dioxygenase, ferredoxin component, ethylbenzene dioxygenase alpha subunit); biphenyl 2,3-dioxygenase (biphenyl 2,3-dioxygenase, ferredoxin component, biphenyl 2,3-dioxygenase, reductase, biphenyl 2,3-dioxygenase alpha subunit, biphenyl 2,3-dioxygenase beta subunit); biphenyl 2,3-dioxygenase (biphenyl 2,3-dioxygenase β subunit, biphenyl 2,3-dioxygenase ferredoxin subunit, biphenyl 2,3-dioxygenase α subunit, biphenyl 2,3-dioxygenase ferredoxin reductase subunit); ethylbenzene dioxygenase (ethylbenzene dioxygenase alpha subunit, ethylbenzene dioxygenase beta subunit)
2. NAD+ + cis-3-phenylcyclohexa-3,5-diene-1,2-diol => biphenyl-2,3-diol + H+ + NADH
   catalysed by: BphB; cis-2,3-dihydrobiphenyl-2,3-diol dehydrogenase; cis-3-phenylcyclohexa-3,5-diene-1,2-diol dehydrogenase
3. biphenyl-2,3-diol + O2 => 2-hydroxy-6-oxo-6-phenylhexa-2,4-dienoate + H+
   catalysed by: HbpC; BphC; ABG99102
4. 2-hydroxy-6-oxo-6-phenylhexa-2,4-dienoate => 2,6-dioxo-6-phenylhexa-3-enoate
5. H2O + 2,6-dioxo-6-phenylhexa-3-enoate => benzoate + H+ + (2Z)-2-hydroxypenta-2,4-dienoate
   catalysed by: BphD; HbpD

This is the pathway biphenyl degradation

Identifier: PWY5F9-12
